SEC2, Sec2p (Saccharomyces cerevisiae S288c)
============================================

Lipid-related gene in the LIPID MAPS Proteome Database (LMP007536). Gene ID 855449. UniProt P17065.

Synonyms: -
Alternate names: Sec2p